zerumbone biosynthesis (MetaCyc pathway)

4 reactions in ModelSEED biochemistry, ordered through shared intermediates.

1. Farnesyldiphosphate => PPi + Humulene
  (2E,6E)-farnesyl-diphosphate diphosphate-lyase (alpha-humulene-forming), rxn12056; EC 4.2.3.-, 4.2.3.104
2. NADPH + O2 + H+ + Humulene => H2O + NADP + 10-Hydroxy-alpha-humulene
  alpha-humulene,NADPH:oxygen 10-oxidoreductase, rxn16774; EC 1.14.13.150
3. NAD + 10-Hydroxy-alpha-humulene <=> NADH + H+ + Zerumbone
  10-hydroxy-alpha-humulene:NAD+ oxidoreductase, rxn16834; EC 1.1.1.326; dG'0 2.2 +/- 0.4 kcal/mol (eQuilibrator)
4. O2 + Humulene + Reduced flavin <=> H2O + H+ + Flavin + 10-Hydroxy-alpha-humulene
  unnamed reaction, rxn47664; EC 1.14.14.113

Classes: Sesquiterpenoid Biosynthesis; Terpenoid Biosynthesis; Secondary Metabolite Biosynthesis